4-aminobutanoate degradation III (MetaCyc pathway)

4 reactions in ModelSEED biochemistry, ordered through shared intermediates.

1. 2-Oxoglutarate + GABA <=> L-Glutamate + 4-Oxobutanoate
  4-aminobutanoate:2-oxoglutarate aminotransferase, rxn01204; EC 2.6.1.19; dG'0 1.6 +/- 0.6 kcal/mol (openTECR)
2. H2O + NAD + 4-Oxobutanoate => NADH + Succinate + 2 H+
  Succinate-semialdehyde:NAD+ oxidoreductase, rxn00508; EC 1.2.1.16, 1.2.1.24; dG'0 -8.0 +/- 0.7 kcal/mol (eQuilibrator)
3. H2O + NADP + 4-Oxobutanoate => NADPH + Succinate + 2 H+
  Succinate-semialdehyde:NADP+ oxidoreductase, rxn00509; EC 1.2.1.16, 1.2.1.79; dG'0 -8.0 +/- 0.7 kcal/mol (eQuilibrator)
4. H2O + 4-Oxobutanoate + NAD-P-OR-NOP <=> Succinate + 2 H+ + NADH-P-OR-NOP
  succinate-semialdehyde:NAD(P)+ oxidoreductase, rxn26302; EC 1.2.1.16

Classes: 4-Aminobutanoate Degradation; Amine and Polyamine Degradation; Degradation/Utilization/Assimilation

Contains: 4-aminobutanoate degradation I; 4-aminobutanoate degradation II; superpathway of 4-aminobutanoate degradation